PRG-1 relieves pain and depressive-like behaviors in rats of bone cancer pain by regulation of dendritic spine in hippocampus
PRG-1 relieves pain and depressive-like behaviors in rats of bone cancer pain by regulation of dendritic spine in hippocampus. Xingfeng Liu, et al. Int J Biol Sci. 2021;17(14):4005-4020. PMC8495398, F8

Schematic diagram of the signaling pathway analyzed.

Text mining of the figure suggests these Homo sapiens genes: OPN1SW, PLPPR4, PTPA, CALM1, CALM2, CALM3, KRIT1, CAMKMT, ATP8A2, SRC, FGR, FYN, YES1
